Transcription factor: TFAM (transcription factor A, mitochondrial)
Species: Homo sapiens
Database: CollecTRI
Content: signed transcription factor to target gene interactions collected from curated and text-mined resources

Activated targets (1):
- UCP1 (uncoupling protein 1): GEREDB; PMID 17397829

Targets with no sign in the literature, counted as activated by default (15):
- MT-CO1 (mitochondrially encoded cytochrome c oxidase I): ExTRI; PMID 16543724
- GHRHR (growth hormone releasing hormone receptor): ExTRI; PMID 10799324
- TFB1M (transcription factor B1, mitochondrial): ExTRI; PMID 18391175
- NOS2 (nitric oxide synthase 2): ExTRI; PMID 24605775
- ACADM (acyl-CoA dehydrogenase medium chain): GEREDB; PMID 16770010
- ATP2A2 (ATPase sarcoplasmic/endoplasmic reticulum Ca2+ transporting 2): ExTRI; PMID 21113058
- HSP90B2P (heat shock protein 90 beta family member 2, pseudogene): ExTRI; PMID 21948790
- BIRC5 (baculoviral IAP repeat containing 5): ExTRI, NTNU curated; PMID 21453679
- AVPR2 (arginine vasopressin receptor 2): ExTRI; PMID 18048642
- NRF1 (nuclear respiratory factor 1): ExTRI; PMID 20587593, 21245132, 24875355
- SLC25A5 (solute carrier family 25 member 5): ExTRI; PMID 10449239
- BCL2L1 (BCL2 like 1): ExTRI; PMID 22098591
- HSPA4 (heat shock protein family A (Hsp70) member 4): ExTRI; PMID 24607487
- TFAM (transcription factor A, mitochondrial): ExTRI; PMID 11733104, 14715254, 18048642, 21784897, 22098591, 24875355
- INS (insulin): ExTRI; PMID 20890895
